Organism: Homo sapiens

Regulation collected from pathway and interaction resources:
- AR (Androgen receptor) regulates transcription of [this gene product] [HTRIdb; PMID 20610535]
- Binding partners, no direction known: ENO2 [HPRD, SPIKE; PMID 16169070, 17145710]

Intercellular roles and location: intracellular

Target: BMERB1
Identifier: Q96MC5
Protein name: bMERB domain-containing protein 1